Pathway figure: Mannose-binding analysis and biological application of pradimicins
Paper: Mannose-binding analysis and biological application of pradimicins. Yu NAKAGAWA, et al. Proc Jpn Acad Ser B Phys Biol Sci. 2022 Jan 11;98(1):15-29. PMC8795531, F6

Caption: (A) Outline of biosynthetic pathway for PRM-A. (B) Biosynthetically 13C-enriched PRM-As. Black and open circles indicate 13C-enriched positions. Whereas d-[13C3]alanine was exclusively introduced to the d-alanine moiety of PRM-A, dl-[13C3]alanine feeding increased the 13C-population of d-alanine moiety and the aromatic region probably through the metabolic conversion of l-[13C3]alanine to [13C2]acetyl-CoA. Feeding of 13C-labeled NaOAc similarly increased the 13C-population of the aromatic region, but severely inhibited the growth of the actinomycete, resulting in the low isolation yield of 13C-labeled PRM-A. The 13C population was calculated from the solution 1H-NMR data on the basis of integration values of proton signals split with 1H–13C couplings.
